Other reactions (part 25 of 36)

ModelSEED model template for human. Each reaction is followed by the functional roles that bring it into a model.

Amino-Acids-20 + 2-furaldehyde phosphate <=> 2-Oxo-carboxylates + 2-methylamine-furan phosphate (rxn24630; gapfilling)
Phosphate + p-(beta-aminoethyl)phenoxy-methyl-2-(aminomethyl)furan => Tyramine + 2-methylamine-furan phosphate (rxn24631; gapfilling)
L-Glutamate + p-(beta-aminoethyl)phenoxy-methyl-2-(aminomethyl)furan <=> H2O + 4-[N-gamma-L-glutamyl-)-p-(beta-aminoethyl)phenoxy-methyl]-2-(aminomethyl)furan (rxn24632; gapfilling)
L-Glutamate + 4-[N-gamma-L-glutamyl-)-p-(beta-aminoethyl)phenoxy-methyl]-2-(aminomethyl)furan <=> H2O + 4-[N-gamma-L-glutamyl-gamma-L-glutamyl-)-p-(beta-aminoethyl)phenoxy-methyl]-2-(aminomethyl)furan (rxn24633; gapfilling)
HTCA + 4-[N-gamma-L-glutamyl-gamma-L-glutamyl-)-p-(beta-aminoethyl)phenoxy-methyl]-2-(aminomethyl)furan <=> H2O + Methanofurans (rxn24634; gapfilling)
H+ + PRPP + ABEE => CO2 + PPi + 4-(beta-D-ribofuranosyl)aminobenzene-5'-phosphate (rxn24636; gapfilling)
H+ + Methyl sulfide + MtsB-Proteins <=> MTTL + Methylated-MtsB-Proteins (rxn24637; gapfilling)
CoM + Methylated-MtsB-Proteins <=> H+ + Methyl CoM + MtsB-Proteins (rxn24638; gapfilling)
MTTL + MtsB-Proteins <=> H2S + Methylated-MtsB-Proteins (rxn24639; gapfilling)
H+ + 3-Methylthiopropionate + MtsB-Proteins <=> 3-mercaptopropanoic acid + Methylated-MtsB-Proteins (rxn24640; gapfilling)
H+ + artilacer + MtqC-Proteins <=> (CH3)3N + Methylated-MtqC-Proteins (rxn24641; gapfilling)
CoM + Methylated-MtqC-Proteins <=> H+ + Methyl CoM + MtqC-Proteins (rxn24642; gapfilling)
THIOHYDROXIMATE-O-SULFATES <=> ISOTHIOCYANATES (rxn24644; gapfilling)
CDPDIACYLGLYCEROL + L-1-PHOSPHATIDYL-GLYCEROL <=> CMP + H+ + CARDIOLIPIN (rxn24650; gapfilling)
H2S + 2 Cytochromes-C-Oxidized <=> H+ + S + 2 Cytochromes-C-Reduced (rxn24656; gapfilling)
Glutarate => 2-Oxoadipate (rxn24659; gapfilling)
Cyanidin 3-O-glucoside + UDP-GLUCOSE <=> UDP + H+ + cyanidin-3,5-diglucoside (rxn24660; gapfilling)
UDP-glucose + Cyanidin 3-O-glucoside <=> UDP + H+ + cyanidin-3,5-diglucoside (rxn24661; gapfilling)
GSH + S <=> S-Sulfanylglutathione (rxn24663; gapfilling)
H2O + NADP + 5-Oxopentanoate <=> NADPH + 2 H+ + Glutarate (rxn24668; gapfilling)
O2 + beta-Carotene + Donor-H2 <=> H2O + 2 H+ + Echinenone + Acceptor (rxn24669; gapfilling)
O2 + Echinenone + Donor-H2 <=> H2O + 2 H+ + Canthaxanthin + Acceptor (rxn24670; gapfilling)
2 H2O + beta-Carotene => 4 H+ + 4,4'-dihydro-beta,beta-carotene (rxn24675; gapfilling)
beta-Carotene => 4 H+ + 3,4,3',4'-tetradehydro-beta,beta-carotene (rxn24677; gapfilling)
H2S2O3 + 2 Thiols <=> H+ + Sulfite + H2S + Disulfides (rxn24684; gapfilling)
delphinidin 3-O-(6''-O-malonyl)-beta-glucoside + UDP-GLUCOSE <=> UDP + H+ + Delphinidin 3-O-(6''-O-malonyl)-beta-glucoside-3'-O-beta-glucoside (rxn24690; gapfilling)
Delphinidin 3-O-(6''-O-malonyl)-beta-glucoside-3'-O-beta-glucoside + UDP-GLUCOSE => UDP + H+ + Ternatin C5 (rxn24692; gapfilling)
L-Proline + Acceptor <=> H+ + 1-Pyrroline-5-carboxylate + Donor-H2 (rxn24693; gapfilling)
H2O + ATP + L-Glutamine + Sirohydrochlorin <=> ADP + Phosphate + L-Glutamate + H+ + siroamide (rxn24695; gapfilling)
Fe+2 + siroamide <=> 2 H+ + siroheme amide (rxn24696; gapfilling)
O2 + Echinenone + Donor-H2 <=> H2O + Acceptor + 3-hydroxy-4-keto-beta,beta-carotene (rxn24697; gapfilling)
O2 + 4-ketotorulene + Donor-H2 <=> H2O + Acceptor + 3-hydroxy-3'-4'-didehydro-beta,psi-caroten-4-one (rxn24700; gapfilling)
4 H2O + O2 + 5 S <=> 4 H+ + Sulfite + 2 H2S + H2S2O3 (rxn24706; gapfilling)
Delphin + UDP-GLUCOSE <=> UDP + H+ + Delphinidin 3,5,3'-triglucoside (rxn24708; gapfilling)
delphinidin 3-O-glucosyl-5-O-caffeoylglucoside + UDP-GLUCOSE <=> UDP + H+ + delphinidin 3-O-glucosyl-5-O-caffeoylglucoside-3'-O-glucoside (rxn24711; gapfilling)
H2O2 + 2-Oxo-6-aminocaproate => H2O + CO2 + 5-Aminopentanoate (rxn24718; gapfilling)
NADH + O2 + 2 H+ + Carbon disulfide <=> H2O + NAD + H2S + Carbonyl sulfide (rxn24741; gapfilling)
2-(indole-3-yl)-4,5-dihydro-1,3-thiazole-4-carboxylic acid => CO2 + H+ + 3-thiazol-2'-yl-indole (rxn24742; gapfilling)
1-(9Z,12Z-octadecadienoyl)-2-hexadecanoyl-3-O-beta-D-galactosyl-sn-glycerol <=> 2 H+ + 1-(9Z,12Z,15Z-octadecatrienoyl)-2-hexadecanoyl-3-O-beta-D-galactosyl-sn-glycerol (rxn24763; gapfilling)
1-(9Z-octadecenoyl)-2-(7Z-hexadecenoyl)-3-O-beta-D-galactosyl-sn-glycerol, <=> 2 H+ + 1-(9Z,12Z-octadecadienoyl)-2-(7Z-hexadecenoyl)-3-O-beta-D-galactosyl-sn-glycerol (rxn24765; gapfilling)
1-(9Z,12Z-octadecadienoyl)-2-(7Z-hexadecenoyl)-3-O-beta-D-galactosyl-sn-glycerol <=> 2 H+ + 1-(9Z,12Z,15Z-octadecatrienoyl)-2-(7Z-hexadecenoyl)-3-O-beta-D-galactosyl-sn-glycerol (rxn24767; gapfilling)
1-(9Z-octadecenoyl)-2-(7Z,10Z-hexadecadienoyl)-3-O-beta-D-galactosyl-sn-glycerol <=> 2 H+ + 1-(9Z,12Z-octadecadienoyl)-2-(7Z,10Z-hexadecadienoyl)-3-O-beta-D-galactosyl-sn-glycerol (rxn24769; gapfilling)
1-(9Z,12Z-octadecadienoyl)-2-(7Z,10Z-hexadecadienoyl)-3-O-beta-D-galactosyl-sn-glycerol <=> 2 H+ + 1-(9Z,12Z,15Z-octadecatrienoyl)-2-(7Z,10Z-hexadecadienoyl)-3-O-beta-D-galactosyl-sn-glycerol (rxn24771; gapfilling)
1-(9Z-octadecenoyl)-2-(7Z,10Z,13Z-hexadecatrienoyl)-3-O-beta-D-galactosyl-sn-glycerol <=> 2 H+ + 1-(9Z,12Z-octadecadienoyl)-2-(7Z,10Z,13Z-hexadecatrienoyl)-3-O-beta-D-galactosyl-sn-glycerol (rxn24773; gapfilling)
1-(9Z,12Z-octadecadienoyl)-2-(7Z,10Z,13Z-hexadecatrienoyl)-3-O-beta-D-galactosyl-sn-glycerol <=> 2 H+ + 1-(9Z,12Z,15Z-octadecatrienoyl)-2-(7Z,10Z,13Z-hexadecatrienoyl)-3-O-beta-D-galactosyl-sn-glycerol (rxn24775; gapfilling)
1-(9Z-octadecenoyl)-2-(7Z-hexadecenoyl)-3-O-beta-D-galactosyl-sn-glycerol, <=> 2 H+ + 1-(9Z-octadecenoyl)-2-(7Z,10Z-hexadecadienoyl)-3-O-beta-D-galactosyl-sn-glycerol (rxn24777; gapfilling)
1-(9Z-octadecenoyl)-2-(7Z,10Z-hexadecadienoyl)-3-O-beta-D-galactosyl-sn-glycerol <=> 2 H+ + 1-(9Z-octadecenoyl)-2-(7Z,10Z,13Z-hexadecatrienoyl)-3-O-beta-D-galactosyl-sn-glycerol (rxn24779; gapfilling)
1-(9Z,12Z-octadecadienoyl)-2-hexadecanoyl-3-O-beta-D-galactosyl-sn-glycerol <=> 2 H+ + 1-(9Z,12Z-octadecadienoyl)-2-(7Z-hexadecenoyl)-3-O-beta-D-galactosyl-sn-glycerol (rxn24781; gapfilling)
1-(9Z,12Z-octadecadienoyl)-2-(7Z-hexadecenoyl)-3-O-beta-D-galactosyl-sn-glycerol <=> 2 H+ + 1-(9Z,12Z-octadecadienoyl)-2-(7Z,10Z-hexadecadienoyl)-3-O-beta-D-galactosyl-sn-glycerol (rxn24783; gapfilling)
1-(9Z,12Z-octadecadienoyl)-2-(7Z,10Z-hexadecadienoyl)-3-O-beta-D-galactosyl-sn-glycerol <=> 2 H+ + 1-(9Z,12Z-octadecadienoyl)-2-(7Z,10Z,13Z-hexadecatrienoyl)-3-O-beta-D-galactosyl-sn-glycerol (rxn24785; gapfilling)
1-(9Z,12Z,15Z-octadecatrienoyl)-2-hexadecanoyl-3-O-beta-D-galactosyl-sn-glycerol <=> 2 H+ + 1-(9Z,12Z,15Z-octadecatrienoyl)-2-(7Z-hexadecenoyl)-3-O-beta-D-galactosyl-sn-glycerol (rxn24787; gapfilling)
1-(9Z,12Z,15Z-octadecatrienoyl)-2-(7Z-hexadecenoyl)-3-O-beta-D-galactosyl-sn-glycerol <=> 2 H+ + 1-(9Z,12Z,15Z-octadecatrienoyl)-2-(7Z,10Z-hexadecadienoyl)-3-O-beta-D-galactosyl-sn-glycerol (rxn24789; gapfilling)
1-(9Z,12Z,15Z-octadecatrienoyl)-2-(7Z,10Z-hexadecadienoyl)-3-O-beta-D-galactosyl-sn-glycerol <=> 2 H+ + 1-(9Z,12Z,15Z-octadecatrienoyl)-2-(7Z,10Z,13Z-hexadecatrienoyl)-3-O-beta-D-galactosyl-sn-glycerol (rxn24791; gapfilling)
1,2-(9Z,12Z-octadecadienoyl)-3-O-[alpha-D-galactosyl-(1->6)-O-beta-D-galactosyl]-sn-glycerol <=> 2 H+ + 1-18:3-2-18:2-digalactosyldiacylglycerol (rxn24793; gapfilling)
1-18:3-2-18:2-digalactosyldiacylglycerol <=> 2 H+ + 1,2-(9Z,12Z,15Z-octadecatrienoyl)-3-O-[alpha-D-galactosyl-(1->6)-O-beta-D-galactosyl]-sn-glycerol (rxn24795; gapfilling)
1,2-(9Z,12Z-octadecadienoyl)-3-O-[alpha-D-galactosyl-(1->6)-O-beta-D-galactosyl]-sn-glycerol <=> 2 H+ + 1-(9Z,12Z-octadecenoyl)-2-(9Z,12Z,15Z-octadecatrienoyl)-3-O-[alpha-D-galactosyl-(1->6)-O-beta-D-galactosyl]-sn-glycerol (rxn24797; gapfilling)
1-(9Z,12Z-octadecenoyl)-2-(9Z,12Z,15Z-octadecatrienoyl)-3-O-[alpha-D-galactosyl-(1->6)-O-beta-D-galactosyl]-sn-glycerol <=> 2 H+ + 1,2-(9Z,12Z,15Z-octadecatrienoyl)-3-O-[alpha-D-galactosyl-(1->6)-O-beta-D-galactosyl]-sn-glycerol (rxn24799; gapfilling)
1-18:1-2-16:0-phosphatidylglycerol <=> 2 H+ + 1-(9Z,12Z-octadecadienoyl)-2-hexadecanoyl-sn-glycero-3-phospho-(1'-sn-glycerol) (rxn24801; gapfilling)
1-(9Z,12Z-octadecadienoyl)-2-hexadecanoyl-sn-glycero-3-phospho-(1'-sn-glycerol) <=> 2 H+ + 1-(9Z,12Z,15Z-octadecatrienoyl)-2-hexadecanoyl-sn-glycero-3-phospho-(1'-sn-glycerol) (rxn24803; gapfilling)
1-(9Z,12Z-octadecadienoyl)-2-hexadecanoyl-sn-glycero-3-phospho-(1'-sn-glycerol) <=> 2 H+ + 1-(9Z,12Z-octadecadienoyl)-2-(3E-hexadecenoyl)-sn-glycero-3-phospho-(1'-sn-glycerol) (rxn24805; gapfilling)
1-(9Z,12Z,15Z-octadecatrienoyl)-2-hexadecanoyl-sn-glycero-3-phospho-(1'-sn-glycerol) <=> 2 H+ + 1-(9Z,12Z,15Z-octadecatrienoyl)-2-(3E-hexadecenoyl)-sn-glycero-3-phospho-(1'-sn-glycerol) (rxn24807; gapfilling)
H2S2O3 + Donor-H2 <=> H+ + Sulfite + H2S + Acceptor (rxn24827; gapfilling)
H2O + GTP => PPi + Precursor Z (rxn24829; gapfilling)
H2O + Precursor Z + 2 Thiocarboxylated-MPT-synthases <=> Molybdopterin + 2 MPT-Synthases (rxn24830; gapfilling)
O2 + Donor-H2 + Linoleoyl-groups <=> 2 H2O + Acceptor + Gamma-linolenoyl-groups (rxn24831; gapfilling)
Gamma-linolenoyl-groups <=> 8,11,14-Icosatrienoate (rxn24835; gapfilling)
O2 + 8,11,14-Icosatrienoate + Donor-H2 <=> 2 H2O + Arachidonate + Acceptor (rxn24837; gapfilling)
O2 + eicosatetraenoate + Donor-H2 <=> 2 H2O + Eicosapentaenoic acid + Acceptor (rxn24842; gapfilling)
2 H+ + L-Cysteine + Molybdoenzyme molybdenum cofactor <=> H2O + L-Alanine + MoOS(OH)Dtpp-mP (rxn24844; gapfilling)
2 H+ + 24-methyldesmosterol <=> (24S)-methylcholest-5-en-3beta-ol (rxn24846; gapfilling)
6-Hydroxyflavone + UDP-GLUCOSE <=> UDP + H+ + 6-O-beta-D-glucosyl-6-hydroxyflavone (rxn24847; gapfilling)
7-Hydroxyflavone + UDP-GLUCOSE <=> UDP + 7-O-beta-D-glucosyl-7-hydroxyflavone (rxn24849; gapfilling)
Malonyl-CoA + 7-O-beta-D-glucosyl-7-hydroxyflavone => CoA + 7-hydroxyflavone 7-O-(6-malonyl-beta-D-glucoside) (rxn24851; gapfilling)
Tetrathionate + Donor-H2 <=> 2 H2S2O3 + Acceptor (rxn24854; gapfilling)
Tetrathionate <=> S + Trithionate (rxn24858; gapfilling)
1-18:1-2-16:0-digalactosyldiacylglycerol <=> 2 H+ + 1-18:2-2-16:0-digalactosyldiacylglycerol (rxn24859; gapfilling)
1-18:2-2-16:0-digalactosyldiacylglycerol <=> 2 H+ + 1-18:3-2-16:0-digalactosyldiacylglycerol (rxn24861; gapfilling)
1-16:0-2-18:2-digalactosyldiacylglycerol <=> 2 H+ + 1-16:0-2-18:3-digalactosyldiacylglycerol (rxn24863; gapfilling)
1-(9Z,12Z-octadecadienoyl)-2-(9Z,12Z,15Z-octadecatrienoyl)-3-O-beta-D-galactosyl-sn-glycerol <=> 2 H+ + 1,2-(9Z,12Z,15Z-octadecatrienoyl)-3-O-beta-D-galactosyl-sn-glycerol (rxn24869; gapfilling)
1-18:3-2-18:2-monogalactosyldiacylglycerol <=> 2 H+ + 1,2-(9Z,12Z,15Z-octadecatrienoyl)-3-O-beta-D-galactosyl-sn-glycerol (rxn24871; gapfilling)
Icosanoyl-CoA <=> 2 H+ + delta5-eicosenoyl-CoA (rxn24873; gapfilling)
S + H2S <=> H+ + Polysulfides (rxn24874; gapfilling)
Palmitoyl-ACP <=> 3 H+ + Delta6-hexadecenoyl-ACPs (rxn24882; gapfilling)
O2 + Palmitoyl-ACP + Donor-H2 <=> 2 H2O + Acceptor + Palmitoleoyl-ACPs (rxn24883; gapfilling)
O2 + Palmitoyl-ACP + Donor-H2 <=> 2 H2O + Acceptor + Delta4-hexadecenoyl-ACPs (rxn24885; gapfilling)
2 H+ + Malonyl-acyl-carrierprotein- + Delta4-hexadecenoyl-ACPs <=> CO2 + ACP + 3-oxo-petroselinoyl-ACPs (rxn24887; gapfilling)
Oleate <=> 2 H+ + 18:2delta9cis,12trans (rxn24889; gapfilling)
18:2delta9cis,12trans => 9-hydroxy-18:2delta10trans,12trans (rxn24890; gapfilling)
Cu:pyrimidine-2,6-bis(thiocarboxylate) radical + trichloromethyl radical => trichloromethylthioester of Cu:pyrimidine-2,6-bis(thiocarboxylate) (rxn24892; gapfilling)
H2O + trichloromethylthioester of Cu:pyrimidine-2,6-bis(thiocarboxylate) <=> 2 H+ + Cl- + trichloromethanethiol + Cu:pyrimidine-2-thiocarboxylate, 6-carboxylate (rxn24893; gapfilling)
trichloromethanethiol <=> Cl- + carbon chlorosulfide (rxn24894; gapfilling)
H2S + carbon chlorosulfide <=> H+ + 2 Cl- + Carbon disulfide (rxn24895; gapfilling)
H2O + carbon chlorosulfide <=> 2 H+ + 2 Cl- + Carbonyl sulfide (rxn24896; gapfilling)
trichloromethyl radical + Donor-H2 <=> 2 H+ + Chloroform + Acceptor (rxn24898; gapfilling)
NADPH + H+ + Emodin => H2O + NADP + Chrysophanol (rxn24899; gapfilling)
trichloromethyl radical + Donor-H2 <=> 3 H+ + Cl- + Acceptor + dichlorocarbene (rxn24901; gapfilling)
H2O + dichlorocarbene <=> H+ + 2 Cl- + CO (rxn24902; gapfilling)
2 H2O + dichlorocarbene <=> Formate + 3 H+ + 2 Cl- (rxn24903; gapfilling)
H2O + PROTEIN-C-TERMINAL-S-FARNESYL-L-CYSTEINE <=> H+ + Methanol + PROTEIN-C-TERMINAL-S-ETC-CYSTEINE (rxn24904; gapfilling)
H+ + Methyl chloride <=> Cl- + Methane (rxn24905; gapfilling)
Linoleate => 2 H+ + calendate (rxn24906; gapfilling)
Linoleate => 2 H+ + alpha-Eleostearic acid (rxn24908; gapfilling)
Farnesyldiphosphate <=> PPi + Copaene (rxn24910; gapfilling)
Farnesyldiphosphate <=> PPi + (+)-beta-barbatene (rxn24913; gapfilling)
Farnesyldiphosphate => PPi + beta-acoradiene (rxn24914; gapfilling)
(-)-alpha-Cuprenene => 2 H+ + (-)-cuparene (rxn24916; gapfilling)
Farnesyldiphosphate => PPi + alpha-Chamigrene (rxn24917; gapfilling)
Farnesyldiphosphate => PPi + delta-cuprenene (rxn24918; gapfilling)
Farnesyldiphosphate => PPi + beta-Elemene (rxn24919; gapfilling)
UDP-galactose + D-chiro-Inositol <=> UDP + H+ + 2-O-alpha-D-galactopyranosyl-D-chiro-inositol (rxn24921; gapfilling)
2-O-alpha-D-galactopyranosyl-D-chiro-inositol + Galactosides <=> O-alpha-D-galactopyranosyl-(1->6)-O-alpha-D-galactopyranosyl-(1->2)-1D-chiro-inositol (rxn24922; gapfilling)
O-alpha-D-galactopyranosyl-(1->6)-O-alpha-D-galactopyranosyl-(1->2)-1D-chiro-inositol + Galactosides <=> fagopyritol B3 (rxn24923; gapfilling)
UDP-galactose + D-chiro-Inositol <=> UDP + H+ + O-alpha-D-galactopyranosyl-(1->3)-1D-chiro-inositol (rxn24924; gapfilling)
O-alpha-D-galactopyranosyl-(1->3)-1D-chiro-inositol + Galactosides <=> O-alpha-D-galactopyranosyl-(1->6)-O-alpha-D-galactopyranosyl-(1->3)-1D-chiro-inositol (rxn24925; gapfilling)
O-alpha-D-galactopyranosyl-(1->6)-O-alpha-D-galactopyranosyl-(1->3)-1D-chiro-inositol + Galactosides <=> O-alpha-D-galactopyranosyl-(1->6)-O-alpha-D-galactopyranosyl-(1->6)-O-alpha-D-galactopyranosyl-(1->3)-1D-chiro-inositol (rxn24926; gapfilling)
H2O + N-Ribosylnicotinamide <=> H+ + Nicotinamide + RIBOSE (rxn24927; gapfilling)
H+ + Niacin + D-ribulose-1-P <=> Phosphate + Nicotinate D-ribonucleoside (rxn24928; gapfilling)
H2O + Nicotinate ribonucleotide => H+ + ribose-5-phosphate + Niacin (rxn24929; gapfilling)
ADP + Phosphate + 2 H+ + Oxalosuccinate <=> H2O + ATP + CO2 + 2-Oxoglutarate (rxn24940; gapfilling)
(3S)-3-Hydroxycyclocitral + UDP-GLUCOSE <=> UDP + H+ + Picrocrocin (rxn24954; gapfilling)
Leucodopachrome + UDP-GLUCOSE <=> UDP + H+ + cyclo-Dopa 5-O-glucoside (rxn24958; gapfilling)
O2 + L-Ascorbate + H+ + Portulacaxanthin II => H2O + Dehydroascorbate + Dopaxanthin (rxn24959; gapfilling)
13(S)-HPODE <=> H2O + (9Z,11E,1'E)-12-(1'-hexenyloxy)-9,11-dodecadienoic acid (rxn24964; gapfilling)
(2Z)-5-oxohex-2-enedioate <=> 2-Hydroxymuconate (rxn24985; gapfilling)
Farnesyldiphosphate <=> PPi + alpha-Cubebene (rxn24999; gapfilling)
Farnesyldiphosphate <=> PPi + beta-copaene (rxn25000; gapfilling)
Farnesyldiphosphate => PPi + seli-3,7(11)-diene (rxn25002; gapfilling)
Farnesyldiphosphate => PPi + guaia-6,9-diene (rxn25003; gapfilling)
Farnesyldiphosphate <=> PPi + longicyclene (rxn25004; gapfilling)
Farnesyldiphosphate => PPi + beta-Gurjunene (rxn25006; gapfilling)
NAD + H+ + Propionyl-CoA + ETF-Oxidized <=> NADH + Acrylyl-CoA + ETF-Reduced (rxn25007; gapfilling)
Geranyldiphosphate => PPi + (-)-2-carene (rxn25011; gapfilling)
O2 + 2 H+ + Dopamine => 2 H2O + Dopamine quinone (rxn25041; gapfilling)
NAD + DIHYDROLIPOYL-GCVH <=> NADH + H+ + PROTEIN-LIPOYLLYSINE (rxn25042; gapfilling)
O2 + Acetone + Reduced-Flavoproteins <=> H2O + H+ + Acetol + Oxidized-Flavoproteins (rxn25044; gapfilling)
NADPH + O2 + Acetol => H2O + NADP + Acetate + Formaldehyde (rxn25048; gapfilling)
NAD + 2-HYDROXYGLUTARIC_ACID <=> NADH + 2-Oxoglutarate + H+ (rxn25052; gapfilling)
H2O + Thymine + Acceptor <=> H+ + 5-Methylbarbiturate + Donor-H2 (rxn25053; gapfilling)
(6E,8Z,11Z,14Z)-(5s)-5-hydroperoxycosa-6,8,11,14-tetraenoate => H2O + LTA4 (rxn25054; gapfilling)
2 H+ + Benzylsuccinyl-CoA + 2 ETF-Oxidized <=> E-Phenylitaconyl-CoA + 2 ETF-Reduced (rxn25055; gapfilling)
Lipoyl-AMP + Lipoyl-Protein <=> AMP + Lipoyl-Protein-N6-lipoyllysine (rxn25056; gapfilling)
O2 + 2-Oxoglutarate + Protein N6-methyl-L-lysine <=> CO2 + Succinate + Formaldehyde + Protein-L-lysine (rxn25057; gapfilling)
O2 + L-Tryptophan => N-Formyl-L-kynurenine (rxn25059; gapfilling)
H2O + Ox-Thioredoxin + Protein-L-methionine <=> Protein-L-Methionine-S-Oxides + Red-Thioredoxin (rxn25060; gapfilling)
3-aminomethylindole => L-Tryptophan (rxn25070; gapfilling)
S-Adenosyl-L-methionine + 3-aminomethylindole <=> S-Adenosyl-homocysteine + H+ + MAMI (rxn25071; gapfilling)
S-Adenosyl-L-methionine + MAMI => S-Adenosyl-homocysteine + H+ + Gramine (rxn25072; gapfilling)
13-Hydroxylupinine + Tiglyl-CoA => CoA + 13-[(E)-2-methylcrotonoyl]oxylupanine (rxn25076; gapfilling)
O2 + 2 H+ + (+)-sesamolinol => 2 H2O + (+)-sesamolin (rxn25084; gapfilling)
O2 + 2 H+ + (+)-sesamin => H2O + (+)-sesamolin (rxn25085; gapfilling)
Feruloyl-CoA + Serotonin => CoA + H+ + ferulic acid serotonin amide (rxn25095; gapfilling)
S-Adenosyl-L-methionine + beta-peltatin <=> S-Adenosyl-homocysteine + H+ + beta-Peltatin A methyl ether (rxn25114; gapfilling)
O2 + 2 H+ + beta-Peltatin A methyl ether => H2O + 6-methoxypodophyllotoxin (rxn25116; gapfilling)
O2 + H+ + PNP + NADH-P-OR-NOP <=> H2O + Nitrite + Chinone + NAD-P-OR-NOP (rxn25117; gapfilling)
H2O + ethylphosphate <=> Phosphate + Ethanol (rxn25123; gapfilling)
H2O + Purine <=> 3 H+ + 8-hydroxypurine (rxn25126; gapfilling)
H2O + Purine => 2 H+ + HYXN (rxn25128; gapfilling)
H2O + 5-formyl-3-hydroxy-2-methylpyidine-4-carboxylate => 3 H+ + 3-Hydroxy-2-methylpyridine-4,5-dicarboxylate (rxn25129; gapfilling)
2 H+ + cobalt-precorrin-8x <=> Cobyrinate (rxn25132; gapfilling)
H2O + adenosylcobalamin 5'-phosphate <=> Phosphate + Calomide (rxn25133; gapfilling)
L-ARABINOSE + NAD-P-OR-NOP <=> H+ + L-Arabinono-1,4-lactone + NADH-P-OR-NOP (rxn25137; gapfilling)
H2O + 2,5-Dioxopentanoate + NAD-P-OR-NOP <=> 2-Oxoglutarate + 2 H+ + NADH-P-OR-NOP (rxn25138; gapfilling)
NADP + D-ARABINOSE <=> NADPH + H+ + D-Arabinono-1,4-lactone (rxn25140; gapfilling)
L-Sorbosone <=> L-sorbosone 2,6-lactone (rxn25141; gapfilling)
L-Sorbosone => L-sorbosone 1,4-lactone (rxn25142; gapfilling)
Acceptor + L-sorbosone 1,4-lactone <=> L-Ascorbate + H+ + Donor-H2 (rxn25143; gapfilling)
L-Sorbose + Acceptor <=> L-Sorbosone + Donor-H2 (rxn25145; gapfilling)
L-xylo-hex-3-ulono-1,4-lactone <=> L-Ascorbate + H+ (rxn25147; gapfilling)
NADPH + 13(1)-Hydroxy-Mg-protoporphyrin IX 13-monomethyl ester => NADP + 3 H+ + 13(1)-Oxo-Mg-protoporphyrin IX 13-monomethyl ester (rxn25161; gapfilling)
O2 + 3-methyl-4-nitrocatechol => H+ + 2-hydroxy-5-nitro-6-oxohepta-2,4-dienoate (rxn25173; gapfilling)
H2O + 2-hydroxy-5-nitro-6-oxohepta-2,4-dienoate => Acetate + H+ + 2-hydroxy-5-nitropenta-2,4-dienoate (rxn25174; gapfilling)
4-hydroxylaminotoluene => 2-amino-5-methylphenol (rxn25176; gapfilling)
2-amino-5-methyl-muconate semialdehyde => H2O + H+ + 5-methyl-picolinate (rxn25177; gapfilling)
H2O + NAD + 2-amino-5-methyl-muconate semialdehyde <=> NADH + 2 H+ + 2-amino-5-methyl-muconate (rxn25178; gapfilling)
O2 + 2-amino-5-methylphenol => 2-amino-5-methyl-muconate semialdehyde (rxn25179; gapfilling)
NADPH + H+ + 1-chloro-4-nitrosobenzene <=> NADP + 1-chloro-4-hydroxylaminobenzene (rxn25181; gapfilling)
1-chloro-4-hydroxylaminobenzene => 2-amino-5-chlorophenol (rxn25182; gapfilling)
O2 + 2-amino-5-chlorophenol => 2-amino-5-chloromuconate semialdehyde (rxn25183; gapfilling)
H2O + NAD + 2-amino-5-chloromuconate semialdehyde <=> NADH + 2 H+ + 2-amino-5-chloromuconate (rxn25184; gapfilling)
H2O + 2-amino-5-chloromuconate <=> NH3 + 2-hydroxy-5-chloromuconate (rxn25185; gapfilling)
H2O + 2-amino-5-methyl-muconate => NH3 + 2-Oxo-5-methyl-cis-muconate (rxn25187; gapfilling)
H+ + 2-Oxo-5-methyl-cis-muconate => CO2 + 2-oxo-4-hexenoate (rxn25188; gapfilling)
H2O + 2-oxo-4-hexenoate <=> 2 H+ + 2-oxo-4-hydroxyhexanoate (rxn25189; gapfilling)
2 H+ + 2-oxo-4-hydroxyhexanoate <=> Pyruvate + Propanal (rxn25190; gapfilling)
2-Hydroxymuconate <=> (3Z)-2-oxohex-3-enedioate (rxn25191; gapfilling)
3-Phosphoglycerate + NDP-alpha-D-glucoses <=> 2-O-(alpha-D-Glucopyranosyl)-3-phospho-D-glycerate + Nucleoside-Diphosphates (rxn25196; gapfilling)
O2 + p-Hydroxybenzaldehyde + Reduced-Flavoproteins <=> H2O + H+ + Protocatechualdehyde + Oxidized-Flavoproteins (rxn25202; gapfilling)
NADPH + H+ + (3R,5R)-clavaldehyde <=> NADP + Clavulanate (rxn25218; gapfilling)
Alliin <=> Dehydroalanine + allylsulfenate (rxn25219; gapfilling)
H2O + PRENSCO <=> NH3 + Pyruvate + 1-propenylsulfenate (rxn25225; gapfilling)
1-propenylsulfenate <=> Thiopropanal S-oxide (rxn25227; gapfilling)
2 1-propenylsulfenate <=> H2O + thiosulfinate (rxn25228; gapfilling)
H2O + O2 + 3-(Ethylthio)alanine <=> H2O2 + 3-(ethylsulfinyl)-L-alanine (rxn25229; gapfilling)
H2O + 3-(ethylsulfinyl)-L-alanine <=> NH3 + Pyruvate + ethylsulfenate (rxn25230; gapfilling)
2 H+ + 3-(Ethylthio)alanine => L-Cysteine + Bimethyl (rxn25232; gapfilling)
4 O2 + CoA + 2 ACP + 8-Methyl-6-nonenoic acid => 3 H2O + H+ + Isobutyryl-CoA + 2 Malonyl-acyl-carrierprotein- (rxn25238; gapfilling)
Farnesyldiphosphate => PPi + (Z,E)-alpha-farnesene (rxn25240; gapfilling)
ATP + L-Glutamate + 2-Propanamine => ADP + Phosphate + H+ + GIPA (rxn25245; gapfilling)
O2 + H+ + GIPA + NADH-P-OR-NOP <=> H2O + GALO + NAD-P-OR-NOP (rxn25246; gapfilling)
H2O + GALO <=> L-Glutamate + L-2-aminopropan-1-ol (rxn25249; gapfilling)
L-2-aminopropan-1-ol + NAD-P-OR-NOP <=> H+ + L-2-aminopropionaldehyde + NADH-P-OR-NOP (rxn25250; gapfilling)
L-2-aminopropan-1-ol => NH3 + Propanal (rxn25253; gapfilling)
H2O + L-2-aminopropionaldehyde + NAD-P-OR-NOP <=> L-Alanine + 2 H+ + NADH-P-OR-NOP (rxn25254; gapfilling)
H2O + Propanal + NAD-P-OR-NOP <=> 2 H+ + Propionate + NADH-P-OR-NOP (rxn25257; gapfilling)
H2O + H+ + Malonyl-CoA + 1-Pyrroline-5-carboxylate => CoA + CO2 + (2S,5S)-trans-Carboxymethylproline (rxn25258; gapfilling)
ATP + (2S,5S)-trans-Carboxymethylproline => PPi + AMP + H+ + (3S,5S)-Carbapenam-3-carboxylate (rxn25259; gapfilling)
O2 + 2-Oxoglutarate + (3S,5S)-Carbapenam-3-carboxylate => H2O + CO2 + Succinate + 1-Carbapen-2-em-3-carboxylic acid (rxn25260; gapfilling)
(3S,5S)-Carbapenam-3-carboxylate <=> (3S,5R)-carbapenam (rxn25261; gapfilling)
(3S,5R)-carbapenam => 2 H+ + 1-Carbapen-2-em-3-carboxylic acid (rxn25262; gapfilling)
H2O + L-Glutamate + GDP-4-dehydro-D-rhamnose <=> 2-Oxoglutarate + 2 H+ + 4-amino-4,6-dideoxy-D-mannose (rxn25263; gapfilling)
2 H+ + GDP-4-dehydro-D-rhamnose <=> H2O + GDP-4-dehydro-3,6-dideoxymannose (rxn25264; gapfilling)
H+ + GDP-4-dehydro-3,6-dideoxymannose + NADH-P-OR-NOP <=> GDP-L-colitose + NAD-P-OR-NOP (rxn25265; gapfilling)
(2S)-Methylsuccinyl-CoA <=> 2 H+ + Mesaconyl-CoA (rxn25269; gapfilling)
H2O + Mesaconyl-CoA <=> (2R,3S)-beta-methylmalyl-CoA (rxn25270; gapfilling)
(2R,3S)-beta-methylmalyl-CoA <=> Glyoxalate + Propionyl-CoA (rxn25271; gapfilling)
Succinyl-CoA + D-Citramalate <=> Succinate + (R)-citramalyl-CoA (rxn25272; gapfilling)
ATP + NADPH + CoA + H+ + Hydracrylic acid => H2O + NADP + PPi + AMP + Propionyl-CoA (rxn25273; gapfilling)
UDPMurAc(oyl-L-Ala-D-gamma-Glu-L-Lys-D-Ala-D-Ala) + di-trans,poly-cis-Undecaprenyl phosphate <=> UMP + N-acetylmuramoyl-L-alanyl-gamma-D-glutamyl-L-lysyl- D-alanyl-D-alanine-diphosphoundecaprenol (rxn25274; gapfilling)
UDP-N-acetylglucosamine + N-acetylmuramoyl-L-alanyl-gamma-D-glutamyl-L-lysyl- D-alanyl-D-alanine-diphosphoundecaprenol <=> UDP + H+ + GlcNAc-(1->4)-MurNAc(oyl-L-Ala-gamma-D-Glu-L-Lys-D-Ala-D-Ala)-diphosphoundecaprenol (rxn25276; gapfilling)
2-methyl-trans-aconitate <=> cis-2-Methylaconitate (rxn25278; gapfilling)
(2S,3S)-2-hydroxybutane-1,2,3-tricarboxylate <=> H2O + 2-methyl-trans-aconitate (rxn25279; gapfilling)
S-Adenosyl-L-methionine + Coniine <=> S-Adenosyl-homocysteine + H+ + (+)-N-Methylconiine (rxn25281; gapfilling)
H2O + O2 + L-Phenylalanine + H+ => CO2 + NH3 + H2O2 + alpha-Tolualdehyde (rxn25282; gapfilling)
UDPglucuronate + Caryophyllin <=> UDP + H+ + Oleanoic acid 3-O-glucuronide (rxn25286; gapfilling)
UDP-galactose + Oleanoic acid 3-O-glucuronide <=> UDP + H+ + oleanolate 3-beta-D-glucuronoside-(3,1)-galactoside (rxn25288; gapfilling)
Oleanoic acid 3-O-glucuronide + UDP-GLUCOSE => UDP + oleanolate 3-beta-D-glucuronoside-28-glucoside (rxn25289; gapfilling)
UDP-galactose + oleanolate 3-beta-D-glucuronoside-28-glucoside <=> UDP + H+ + oleanolate 3-beta-D-glucuronoside-(3,1)-galactoside-28-glucoside (rxn25292; gapfilling)
oleanolate 3-beta-D-glucuronoside-(3,1)-galactoside + UDP-GLUCOSE => UDP + oleanolate 3-beta-D-glucuronoside-(3,1)-galactoside-28-glucoside (rxn25293; gapfilling)
oleanolate-3-beta-D-glucuronoside-(3,1)-galactoside-(4,1)-glucoside + UDP-GLUCOSE => UDP + oleanolate-3-beta-D-glucuronoside-(3,1)-galactoside-(4,1)-glucoside-28-glucoside (rxn25295; gapfilling)
oleanolate 3-beta-D-glucuronoside-(3,1)-galactoside-28-glucoside + UDP-GLUCOSE <=> UDP + H+ + oleanolate-3-beta-D-glucuronoside-(3,1)-galactoside-(4,1)-glucoside-28-glucoside (rxn25297; gapfilling)
oleanolate 3-beta-D-glucuronoside-(3,1)-galactoside + UDP-GLUCOSE <=> UDP + H+ + oleanolate-3-beta-D-glucuronoside-(3,1)-galactoside-(4,1)-glucoside (rxn25299; gapfilling)
2-Hydroxyethylphosphonate + Methylcobalamin <=> H+ + Vitamin B12r + 2-Hydroxypropylphosphonate (rxn25301; gapfilling)
Gypsogenin + UDP-GLUCOSE => UDP + gypsogenin-28-beta-D-glucoside (rxn25302; gapfilling)
gypsogenate + UDP-GLUCOSE => UDP + gypsogenate-28-beta-D-glucoside (rxn25304; gapfilling)
16-alpha-hydroxygypsogenate + UDP-GLUCOSE => UDP + 16-alpha--hydroxygypsogenic acid-28-beta-D-glucoside (rxn25306; gapfilling)
S-Adenosyl-L-methionine + Phloroglucinol <=> S-Adenosyl-homocysteine + H+ + 3,5-Dihydroxyanisole (rxn25310; gapfilling)
S-Adenosyl-L-methionine + 3,5-Dihydroxyanisole <=> S-Adenosyl-homocysteine + H+ + 1-Hydroxy-3,5-dimethoxybenzene (rxn25311; gapfilling)
S-Adenosyl-L-methionine + 1-Hydroxy-3,5-dimethoxybenzene <=> S-Adenosyl-homocysteine + H+ + 1,3,5-trimethoxybenzene (rxn25312; gapfilling)
CPD0-971 <=> Truncated-Limit-Dextrins (rxn25313; gapfilling)
H2O + CPD0-1027 <=> beta-D-Glucose (rxn25314; gapfilling)
Phosphate + CPD0-1027 <=> Glucose-1-phosphate (rxn25316; gapfilling)
2 (1R,6S)-6-Amino-5-oxocyclohex-2-ene-1-carboxylate => 2 H2O + 2 H+ + (1R,6R)-1,2,5,5a,6,7-hexahydrophenazine-1,6-dicarboxylate (rxn25317; gapfilling)
2-beta,3-beta-Dihydroxyolean-12-ene-23,28-dioic acid + UDP-GLUCOSE <=> UDP + Medicagenate-Monoglucosides (rxn25318; gapfilling)
(3-beta,4-alpha)-3,23-Dihydroxyolean-12-en-28-oic acid + UDP-GLUCOSE <=> UDP + Hederagenin-Monoglucosides (rxn25319; gapfilling)
(Hydroxymethylphenyl)succinyl-CoA + Acceptor <=> Benzoylsuccinyl-CoA + Donor-H2 (rxn25328; gapfilling)
7-hydroxy-4'5'-dimethoxyisoflavone => 2',7-dihydroxy-4',5'-dimethoxyisoflavone (rxn25332; gapfilling)
S-Adenosyl-L-methionine + 2',7-dihydroxy-4',5'-dimethoxyisoflavone <=> S-Adenosyl-homocysteine + H+ + 7-Hydroxy-2',4',5'-trimethoxyisoflavone (rxn25334; gapfilling)
O2 + H+ + phenazine-1-carboxylic acid + NADH-P-OR-NOP <=> H2O + 1-phenazinecarboxylic acid, 2-hydroxy + NAD-P-OR-NOP (rxn25342; gapfilling)
H+ + 1-phenazinecarboxylic acid, 2-hydroxy => CO2 + 2-hydroxy-5,10-diazaanthracene (rxn25345; gapfilling)
H2O + Acceptor + L-sorbosone 2,6-lactone <=> H+ + L-Sorbosonate + Donor-H2 (rxn25347; gapfilling)
O2 + emodin dianthrone <=> 2 H2O + 1,3,4,6,8,15-Hexahydroxy-10,13-dimethyl-dibenzo[a,o]perylene-7,16-dione (rxn25350; gapfilling)
1,3,4,6,8,15-Hexahydroxy-10,13-dimethyl-dibenzo[a,o]perylene-7,16-dione <=> 2 H+ + Hypericin (rxn25351; gapfilling)
Glucosylated-Glucose-Acceptors + IAA-Asp <=> IAA-Asp-N-Glc + Non-Glucosylated-Glucose-Acceptors (rxn25352; gapfilling)
Glucosylated-Glucose-Acceptors + IAA-Glu <=> IAA-Glu-N-Glc + Non-Glucosylated-Glucose-Acceptors (rxn25353; gapfilling)
Indoleacetate + Glucosylated-Glucose-Acceptors <=> IAA-N-Glc + Non-Glucosylated-Glucose-Acceptors (rxn25354; gapfilling)
H2O + IAA-Asp-N-Glc <=> L-Aspartate + IAA-N-Glc (rxn25355; gapfilling)
H2O + IAA-Glu-N-Glc <=> L-Glutamate + IAA-N-Glc (rxn25356; gapfilling)
IAA-Val => 6-OH-IAA-Val (rxn25357; gapfilling)
IAA-Phe => 6-OH-IAA-Phe (rxn25358; gapfilling)
ATP + L-Valine + Indoleacetate => PPi + AMP + H+ + IAA-Val (rxn25361; gapfilling)
ATP + L-Phenylalanine + Indoleacetate => PPi + AMP + H+ + IAA-Phe (rxn25362; gapfilling)
H+ + 2-indolinone-3-acetate + Glucosylated-Glucose-Acceptors <=> 1-O-{2-oxoindol-3-ylacetyl)-beta-D-glucopyranoside + Non-Glucosylated-Glucose-Acceptors (rxn25364; gapfilling)
2-oxindole-3-acetyl-asp + Glucosylated-Glucose-Acceptors <=> OxIAA-Asp-N-Glc + Non-Glucosylated-Glucose-Acceptors (rxn25367; gapfilling)
2'-(5''-triphosphoribosyl)-3'-dephospho-CoA + apo-malonate-decarboxylases <=> PPi + Holo-malonate-decarboxylases (rxn25372; gapfilling)
OxIAA-Asp-N-Glc + Glucosylated-Glucose-Acceptors <=> OxIAA-Asp-N-Glc-Glc + Non-Glucosylated-Glucose-Acceptors (rxn25373; gapfilling)
H+ + 2-acetyl-4-(3-acetyl-2,4,6-trihydroxy-5-methylphenyl)-3,5-dihydroxy-4-methylcyclohexa-2,5-dien-1-one => H2O + (S)-usnate (rxn25379; gapfilling)
2-indolinone-3-acetate => 3-OH-2-oxindole-3-acetate (rxn25380; gapfilling)
3-OH-2-oxindole-3-acetate + Glucosylated-Glucose-Acceptors <=> Dioxindole-3-Acetyl-3-O-hexoses + Non-Glucosylated-Glucose-Acceptors (rxn25381; gapfilling)
DMAPP + Geranyldiphosphate + deoxycohumulone <=> 2 PPi + H+ + Hyperforin (rxn25382; gapfilling)
8 Isopentenyldiphosphate + Farnesyldiphosphate => 8 PPi + all-trans-undecaprenyl diphosphate (rxn25383; gapfilling)
9 Isopentenyldiphosphate + Farnesyldiphosphate => 9 PPi + all-trans-dodecaprenyl diphosphate (rxn25384; gapfilling)
Sedoheptulose7-phosphate => Phosphate + 2-epi-5-epi-valiolone (rxn25385; gapfilling)
2-epi-5-epi-valiolone <=> 5-epi-valiolone (rxn25386; gapfilling)
5-epi-valiolone => H2O + valienone (rxn25387; gapfilling)
ATP + valienone => ADP + H+ + valienone-7-phosphate (rxn25389; gapfilling)
validone-7-phosphate => 2 H+ + valienone-7-phosphate (rxn25391; gapfilling)
Dichloroacetate => Oxalate (rxn25397; gapfilling)
Trichloroethanol + UDP-GLUCOSE <=> UDP + H+ + trichloroethanol glucoside (rxn25399; gapfilling)
2-Oxobutyrate => 5-hydroxy-2-oxopentanoate (rxn25411; gapfilling)
5-hydroxy-2-oxopentanoate <=> H2O + 2-keto-4-pentenoate (rxn25412; gapfilling)
2-keto-4-pentenoate <=> 2 H+ + 2-oxopenta-3,4-dienoate (rxn25413; gapfilling)
2-oxopenta-3,4-dienoate <=> 2-(2-methylidenecyclopropyl)-2-oxoacetate (rxn25414; gapfilling)
H2O + Acetyl-CoA + 2-(2-methylidenecyclopropyl)-2-oxoacetate => CoA + H+ + 2-hydroxy-2-(2-methylidenecyclopropyl)butanedioic acid (rxn25415; gapfilling)
2-hydroxy-2-(2-methylidenecyclopropyl)butanedioic acid <=> 2-hydroxy-3-(2-methylidenecyclopropyl)butanedioic acid (rxn25416; gapfilling)
2-hydroxy-3-(2-methylidenecyclopropyl)butanedioic acid => 2 H+ + 2-(2-methylidenecyclopropyl)-3-oxobutanedioic acid (rxn25417; gapfilling)
CO2 + 2-methylene-alpha-oxocyclopropanepropanoic acid => H+ + 2-(2-methylidenecyclopropyl)-3-oxobutanedioic acid (rxn25418; gapfilling)
L-Alanine + 2-methylene-alpha-oxocyclopropanepropanoic acid => Pyruvate + L-Hypoglycin (rxn25419; gapfilling)
1-methylpyrrolidine-2-acetyl-CoA => Acetyl-CoA + 1-Methylpyrrolinium (rxn25435; gapfilling)
Acetyl-CoA + 1-methylpyrrolidine-2-acetyl-CoA <=> CoA + 4-(1-methyl-2-pyrrolidinyl)-3-oxobutanoyl-CoA (rxn25436; gapfilling)
4-(1-methyl-2-pyrrolidinyl)-3-oxobutanoyl-CoA => CoA + 4-(1-methyl-2-pyrrolidinyl)-3-oxobutanoate methyl ester (rxn25437; gapfilling)
4-(1-methyl-2-pyrrolidinyl)-3-oxobutanoate methyl ester => 4-(1-methyl-5-hydroxy-2-pyrrolidinyl)-3-oxobutanoate methyl ester (rxn25438; gapfilling)
4-(1-methyl-5-hydroxy-2-pyrrolidinyl)-3-oxobutanoate methyl ester <=> H2O + 2-carbomethoxy-3-tropinone (rxn25439; gapfilling)
H+ + 1-Methylpyrrolinium + acetonedicarboxylate <=> CO2 + 4-(1-methyl-2-pyrrolidinyl)-3-oxobutanoate (rxn25443; gapfilling)
4-(1-methyl-2-pyrrolidinyl)-3-oxobutanoate + Methylated-methyl-acceptors <=> 4-(1-methyl-2-pyrrolidinyl)-3-oxobutanoate methyl ester + Demethylated-methyl-acceptors (rxn25444; gapfilling)
S-Adenosyl-L-methionine + DMKH2-9 => S-Adenosyl-homocysteine + H+ + MKH2-9 (rxn25447; gapfilling)
S-Adenosyl-L-methionine + (S)-isoandrocymbine <=> S-Adenosyl-homocysteine + H+ + O-Methylandrocymbine (rxn25450; gapfilling)
NADPH + O-Methylandrocymbine <=> NADP + Colcemid (rxn25451; gapfilling)
NADPH + Colcemid => NADP + Deacetylcolchicine (rxn25452; gapfilling)
Acetyl-CoA + Deacetylcolchicine => CoA + H+ + Colchicine (rxn25453; gapfilling)
S-Adenosyl-L-methionine + DMKH2-6 => S-Adenosyl-homocysteine + H+ + Menaquinol6 (rxn25456; gapfilling)
H+ + 3-heptaprenyl-4-hydroxybenzoate => CO2 + 2-heptaprenylphenol (rxn25457; gapfilling)
NADPH + O2 + H+ + 2-heptaprenylphenol => H2O + NADP + 2-heptaprenyl-6-hydroxyphenol (rxn25458; gapfilling)
NADPH + O2 + H+ + 2-methoxy-6-(all-trans-heptaprenyl)phenol => H2O + NADP + 2-methoxy-6-all trans-heptaprenyl-2-methoxy-1,4-benzoquinol (rxn25459; gapfilling)